Dynamically alternative pathway network
Dynamic co-expression network analysis of lncRNAs and mRNAs associated with venous congestion. Jinshun Li, et al. Mol Med Rep. 2016 Sep;14(3):2045-2051. PMC4991739, F5

(A) Dynamically alternative pathway network. (B) Calcium signaling pathway; the pink rectangle and blue pentagram denoted proteins which were annotated by 'lost' and 'obtained' mRNAs, meaning that they were dynamically regulated lncRNAs in normal and venous congestion condition, respectively. lncRNA, long non-coding RNA; NCX: Na+/Ca2+ exchanger-3; PMCA, plasma membrane calcium ATPase; GPCR, G protein-coupled receptor; ORAI, calcium release-activated calcium modulator; CAV, certain voltage-activated Ca2+ channels; ROC, nicotinic acetylcholine receptor α-7; Gq, guanine nucleotide-binding protein G(q) subunit α; PTK, receptor tyrosine-protein kinase erbB-2; TCR, T cell receptor α-chain V region; BCR, immunoglobulin heavy chain; CD38, ADP-ribosyl cyclase 1; Gs, guanine nucleotide-binding protein G(s) subunit α; ADCY, adenylate cyclase 1; PLC, phosphatidylinositol phospholipase C; SPHK, sphingosine kinase; PKA, protein kinase A; STIM, stromal interaction molecule; PLN, phospholamban; SERCA, Ca2+ transporting ATPase, sarcoplasmic/endoplasmic reticulum; RYR, ryanodine receptor; IP3R, inositol 1,4,5-triphosphate receptor type; CALM, calmodulin; VDAC, voltage-dependent anion channel protein; TnC, troponin C, slow skeletal and cardiac muscles; MLCK, myosin-light-chain kinase; PHK, phosphorylase kinase; CaN, serine/threonine-protein phosphatase 2B; CAMK, calcium/calmodulin-dependent protein kinase; NOS, nitric-oxide synthase; PDE1, phosphodiesterase 1; FAK2, focal adhesion kinase 2; IP33K, 1D-myo-inositol-triphosphate 3-kinase; PKC, protein kinase C.

Candidate Homo sapiens genes, from OCR of the figure and alias matching: LINC00523, TNC, CAV2, CA3, LINC01210, PIR, BCR
